Subunit: XPO1
Organism: Homo sapiens

Complexes listed under this subunit:
1. XPO1 x2 [PDB; PDB:1w9c]
2. XPO1, PKIA [PDB; PDB:2l1l]
3. XPO1, SNUPN [PDB; PDB:3gb8]
4. CRM1-Survivin mitotic complex: XPO1, BIRC5 [CORUM, Compleat; PMID 17099693]
5. CRM1-Survivin-AuroraB mitotic complex: XPO1, BIRC5, AURKB [CORUM, Compleat; PMID 17099693]
6. HT_SC_Cluster182: XPO1, TUBB4A, TUBB, RANGAP1, TUBB4B, TUBB3, TUBB2A, TUBB8, TUBB6, TUBB2B, TUBB1, TUBE1 [Compleat]